Organism: Homo sapiens

Regulation collected from pathway and interaction resources:
- Signalling regulators without a cited paper, each activates [this gene product]: PRKCA, PRKCB [Wang]
- AR (Androgen receptor) regulates transcription of [this gene product] [HTRIdb; PMID 20610535]
- FOXP3 (Forkhead box protein P3) regulates transcription of [this gene product] [HTRIdb; PMID 20554955]

Intercellular roles and location: intracellular

Target: DECR1
Identifier: Q16698
Protein name: 2,4-dienoyl-CoA reductase [(3E)-enoyl-CoA-producing], mitochondrial